Methyl Parathion
Bos taurus, Comparative Toxicogenomics Database, MeSH D008743

Methyl Parathion binds to protein:
- ALB (PMID 14700528)

Methyl Parathion results in decreased activity of protein:
- CA2 (PMID 22561108)
